Participants:
- 2-aminoisobutanoate [2-aminoisobutanoic acid zwitterion] (outside): CHEBI:193090; formula C4H9NO2, charge 0; SMILES CC(C)([NH3+])C(=O)[O-]
- L-alanine [L-alanine zwitterion] (inside): CHEBI:57972; formula C3H7NO2, charge 0; SMILES C[C@H]([NH3+])C(=O)[O-]
- 2-aminoisobutanoate [2-aminoisobutanoic acid zwitterion] (inside): CHEBI:193090; formula C4H9NO2, charge 0; SMILES CC(C)([NH3+])C(=O)[O-]
- L-alanine [L-alanine zwitterion] (outside): CHEBI:57972; formula C3H7NO2, charge 0; SMILES C[C@H]([NH3+])C(=O)[O-]
Reaction SMILES (left to right): CC(C)([NH3+])C(=O)[O-].C[C@H]([NH3+])C(=O)[O-]>>CC(C)([NH3+])C(=O)[O-].C[C@H]([NH3+])C(=O)[O-]
Status: approved, transport across a membrane, chemically balanced.

Enzymes curated in Swiss-Prot (3 proteins, 3 organisms):
- Mus musculus (Mouse): Slc7a10, Asc-type amino acid transporter 1 (P63115; experimental; PMID:10734121)
- Homo sapiens (Human): SLC7A10, Asc-type amino acid transporter 1 (Q9NS82; by similarity)
- Rattus norvegicus (Rat): Slc7a10, Asc-type amino acid transporter 1 (P63116; by similarity)

Literature: PMID:10734121

These participants make up RHEA:74063: 2-aminoisobutanoate(out) + L-alanine(in) = 2-aminoisobutanoate(in) + L-alanine(out)
